Pathway figure: Using crosstalk manipulation of tryptophan metabolites to enhance resistance to abiotic stress
Paper: Sophisticated crosstalk of tryptophan-derived metabolites in plant stress responses. Shuang Wang, et al. Plant Commun. 2025 Sep 08;6(9). PMC12447450, F5
Candidate Homo sapiens genes, from OCR of the figure and alias matching: TAM, ASMT, COMT

Caption: Using crosstalk manipulation of tryptophan metabolites to enhance resistance to abiotic stress.(A) The exogenous application of tryptophan improves plant cold resistance. Cold stress negatively impacts plant processes, including germination, seedling growth, pollen viability, and fruit quality. The effects of exogenous tryptophan on strawberry cold resistance were assessed by comparing drench-only (T1) and combined drench plus foliar spray (T2) treatments. Tryptophan-treated strawberries exhibited enhanced development of reproductive organs, and T2 significantly increased flower and fruit numbers at harvest compared with T1, indicating improved resilience. Mechanistic studies revealed that exogenous tryptophan stabilized competition among various metabolic pathways, increasing levels of key metabolites such as N-acetyl-serotonin (NAS), 2-OHMEL, and AFMK, which have strong antioxidant properties. It also triggered reproductive processes in parallel with genetic responses in the tryptophan metabolic pathway. The mechanism model was redrawn with permission from Ayyanath et al. (2024). Copyright © 2024, John Wiley and Sons.(B) Engineered tryptophan metabolism enhances plant resistance to drought and salinity. Drought and salinity exert strong environmental pressures, impairing physiological functions such as photosynthesis, respiration, and nutrient uptake. The role of TSB1 in improving plant development and stress resistance was examined by constructing the amiR-TSB1 line with reduced TSB1 levels, as well as TSB1 mutants trp2-1 and trp2-8 through gene silencing. These plants displayed increased drought and salt resistance with higher survival rates. Mechanistic analysis showed that, under normal conditions, TSB1 promotes tryptophan and auxin synthesis to support growth and suppresses β-glucosidase 1 (BG1) activity to avoid ABA accumulation. In contrast, under salt and drought stress, TSB1 expression is downregulated, reducing tryptophan and auxin synthesis, inhibiting BG1, and promoting ABA accumulation to enhance stress tolerance. Sulfenylation of TSB1 at cysteine-308 (TSB1 Cys308) under stress disrupts the TSB1–BG1 interaction, further increasing ABA levels and abiotic stress resilience. The crosstalk between tryptophan metabolism and ABA synthesis pathways can be modulated via gene regulation, supporting precise control of the plant growth–defense balance. The mechanism model was redrawn with permission from Liu et al. (2022). Copyright © 2022, Elsevier. All figures were created with BioRender (BioRender.com)
